Glyoxylate cycle in Haloferax volcanii (strain ATCC 29605 / DSM 3757 / JCM 8879 / NBRC 14742 / NCIMB 2012 / VKM B-1768 / DS2) (Halobacterium volcanii)

Class: Carbohydrate metabolism

Sub-pathway: (S)-malate from isocitrate
Step 1 of 2: Isocitrate lyase, gene aceA (HVO_1984), UniProt D4GTL3, EC 4.1.3.1
  D-threo-isocitrate = glyoxylate + succinate [RHEA:13245] PMID:9738442
  Cofactors: Mg(2+)
  Evidence for the pathway: curator inference (PMID:9738442)
Step 2 of 2: Malate synthase, gene aceB (HVO_1983), UniProt D4GTL2, EC 2.3.3.9
  glyoxylate + acetyl-CoA + H2O = (S)-malate + CoA + H(+) [RHEA:18181] PMID:9738442
  Cofactors: Mg(2+)
  Location: Cytoplasm
